Organisms with evidence: Saccharomyces cerevisiae, Rattus norvegicus, Homo sapiens, Metallosphaera sedula, Cereibacter sphaeroides, Haloarcula marismortui, Chloroflexus aurantiacus, Acidianus brierleyi, Propionibacterium freudenreichii subsp. shermanii, Escherichia coli str. K-12 substr. MG1655, Arabidopsis thaliana, Helicobacter pylori 26695, Pseudomonas aeruginosa, Brassica oleracea var. italica, Methanothermobacter thermautotrophicus, Corynebacterium glutamicum ATCC 13032, Phaeobacter inhibens, Oryza sativa, Bacillus subtilis, Catharanthus roseus
Source: MetaCyc
The source copy stores no step order; order and directions below are inferred from shared metabolites.

Reaction steps:
1. L-cystathionine + H2O => L-cysteine + 2-oxobutanoate + ammonium (EC 4.4.1.1)
   enzyme: cystathionine γ-lyase [Saccharomyces cerevisiae], encoded by CYS3 (YAL012W); cofactors: pyridoxal 5'-phosphate
   enzyme: cystathionine γ-lyase [Rattus norvegicus], encoded by Cth (P18757)
   enzyme: cystathionine γ-lyase [Homo sapiens], encoded by CTH (P32929); cofactors: pyridoxal 5'-phosphate
2. 2-oxobutanoate + coenzyme A + NAD+ => propanoyl-CoA + CO2 + NADH (EC 1.2.1.25)
   enzyme: 2-oxobutanoate dehydrogenase [Homo sapiens], encoded by BCKDHB (P21953) + BCKDHA (P12694) + DBT (P11182) + DLD (P09622)
3. ATP + propanoyl-CoA + hydrogencarbonate <=> H+ + (S)-methylmalonyl-CoA + phosphate + ADP (EC 6.4.1.3)
   enzyme: propionyl CoA carboxylase [Metallosphaera sedula], encoded by Msed_1375 (A4YGI1) + Msed_0148 (A4YD23) + Msed_0147 (A4YD22); cofactors: biotin; inhibited by coenzyme A, succinyl-CoA, malonyl-CoA
   enzyme: propionyl-CoA carboxylase [Cereibacter sphaeroides], encoded by pccA (Q3J4D9) + pccB (RHOS4_07730)
   enzyme: propionyl-CoA carboxylase [Haloarcula marismortui], encoded by pccB (Q5UWC0)
   enzyme: propionyl-CoA carboxylase [Chloroflexus aurantiacus], encoded by Caur_3435 (A9WKJ2) + Caur_2034 (A9WEI4)
   enzyme: propionyl-CoA carboxylase [Homo sapiens], encoded by PCCA (P05165); located in mitochondrion
   enzyme: propionyl-CoA carboxylase [Rattus norvegicus], encoded by Pcca (P14882) + Pccb (P07633); cofactors: biotin
   enzyme: propionyl-CoA carboxylase, gene not recorded; inhibited by K+, Na+
   enzyme: propionyl CoA carboxylase [Acidianus brierleyi], encoded by accB (Q877I4) + accC (Q877I5) + pccB (Q877I3); cofactors: biotin
   enzyme: propionyl-CoA carboxylase [Homo sapiens], encoded by PCCB (Q96CX0); located in cytoplasm, mitochondrion
4. (S)-methylmalonyl-CoA <=> (R)-methylmalonyl-CoA (EC 5.1.99.1)
   enzyme: methylmalonyl-CoA epimerase [Chloroflexus aurantiacus], encoded by mcee (A9WGS0)
   enzyme: DL-methylmalonyl-CoA racemase, gene not recorded (protein methylmalonyl-CoA racemase subunit); activated by Co2+, Fe2+, succinyl-CoA (allosteric), Mn2+; inhibited by EDTA, acetyl-CoA, coenzyme A, Cd2+, Cu2+, glutaryl-CoA, malonyl-CoA, Zn2+, octanoyl-CoA, propanoyl-CoA, butanoyl-CoA
   enzyme: methylmalonyl-CoA epimerase [Cereibacter sphaeroides], encoded by epi (B8XVS7); cofactors: Co2+
   enzyme: methylmalonyl-CoA epimerase [Homo sapiens], encoded by MCEE (Q96PE7)
   enzyme: methylmalonyl CoA epimerase [Propionibacterium freudenreichii], encoded by GI:18042134 (Q8VQN0); cofactors: Co2+
   enzyme: methylmalonyl-CoA epimerase [Metallosphaera sedula], encoded by Msed_0639 (A4YEG2); cofactors: Mg2+, Ni2+, Co2+
   enzyme: methylmalonyl-CoA epimerase, gene not recorded
5. (R)-methylmalonyl-CoA <=> succinyl-CoA (EC 5.4.99.2)
   enzyme: methylmalonyl-CoA mutase [Propionibacterium freudenreichii], encoded by mutA (P11652) + mutB (P11653); cofactors: adenosylcobalamin
   enzyme: methylmalonyl-CoA mutase [Chloroflexus aurantiacus], encoded by Caur_2509 (A9WI24) + Caur_2508 (A9WI23)
   enzyme: methylmalonyl-CoA mutase [Metallosphaera sedula], encoded by Msed_0638 (A4YEG1) + Msed_2055 (A4YIE3); cofactors: adenosylcobalamin
   enzyme: methylmalonyl-CoA mutase [Homo sapiens], encoded by MUT (P22033); cofactors: adenosylcobalamin; located in mitochondrion
   enzyme: methylmalonyl-CoA mutase [Cereibacter sphaeroides], encoded by mcmA (RHOS4_07790)
   enzyme: methylmalonyl-CoA mutase, gene not recorded (protein methylmalonyl-CoA mutase subunit); cofactors: adenosylcobalamin
   enzyme: methylmalonyl-CoA mutase, gene not recorded
   enzyme: methylmalonyl-CoA mutase [Escherichia coli], encoded by scpA (b2917); cofactors: adenosylcobalamin; inhibited by Mn2+, Zn2+; located in cytosol
6. oxygen + L-cysteine => H+ + 3-sulfino-L-alanine (EC 1.13.11.20)
   enzyme: cysteine dioxygenase [Rattus norvegicus], encoded by Cdo1 (P21816); cofactors: Fe2+; inhibited by o-phenanthroline, EDTA, L-homocysteine
   enzyme: cysteine dioxygenase [Homo sapiens], encoded by CDO1 (Q16878)
   follows step 1
7. 3-sulfino-L-alanine + 2-oxoglutarate <=> 3-sulfinopyruvate + L-glutamate (EC 2.6.1.-)
   enzyme: cysteine sulfinate transaminase [Homo sapiens], encoded by GOT1 (P17174); located in cytosol
   enzyme: 3-sulfinoalanine aminotransferase [Rattus norvegicus], encoded by Got1 (P13221)
8. 3-sulfinopyruvate + H2O => H+ + sulfite + pyruvate (EC 3.13.1.-; spontaneous)
9. sulfite + oxygen + H2O => hydrogen peroxide + sulfate (EC 1.8.3.1)
   enzyme: sulfite oxidase, gene not recorded (protein SO subunit)
   enzyme: sulfite oxidase [Homo sapiens], encoded by SUOX (P51687); cofactors: bis(guanylyl molybdopterin) cofactor, heme b, heme d; located in mitochondrion
   enzyme: sulfite oxidase [Arabidopsis thaliana], encoded by SOX
10. S-adenosyl-L-homocysteine + H2O => L-homocysteine + adenosine (EC 3.13.2.1)
   enzyme: S-adenosylhomocysteine hydrolase, gene not recorded; inhibited by inosine, adenosine, p-hydroxymercuribenzoate (irreversible), N-ethylmaleimide (irreversible), L-homocysteine
   enzyme: S-adenosylhomocysteine hydrolase [Rattus norvegicus], encoded by Ahcy (P10760); inhibited by L-homocysteine (competitive)
   enzyme: adenosylhomocysteinase [Homo sapiens], encoded by AHCY (P23526)
11. L-cystathionine + H2O <=> L-serine + L-homocysteine (EC 4.2.1.22)
   enzyme: cystathionine β-synthase [Helicobacter pylori], encoded by cysK (HP_0107)
   enzyme: cystathionine β-synthase [Homo sapiens], encoded by CBS (P35520); cofactors: heme c, pyridoxal 5'-phosphate; activated by S-adenosyl-L-methionine
   enzyme: cystathionine β-synthase [Saccharomyces cerevisiae], encoded by CYS4 (YGR155W); cofactors: pyridoxal 5'-phosphate
   enzyme: cystathionine β-synthase [Rattus norvegicus], encoded by Cbs (P32232); cofactors: pyridoxal 5'-phosphate; activated by hydroxylamine
12. L-homocysteine + glycine betaine => L-methionine + N,N-dimethylglycine (EC 2.1.1.5)
   enzyme: glycine betaine-homocysteine methyltransferase, gene not recorded (protein glycine betaine-homocysteine methyltransferase subunit); inhibited by betaine aldehyde, choline, N,N-dimethylglycine
   enzyme: betaine-homocysteine S-methyltransferase [Rattus norvegicus], encoded by Bhmt (O09171); cofactors: Zn2+; inhibited by N,N,N-trimethylaminomethaneboronate (competitive)
   enzyme: betaine--homocysteine S-methyltransferase [Homo sapiens], encoded by BHMT (Q93088)
   enzyme: glycine betaine transmethylase [Pseudomonas aeruginosa], encoded by gbt (Q9HZC6)
   follows step 10
13. S-methyl-L-methionine + L-homocysteine => H+ + 2 L-methionine (EC 2.1.1.10)
   enzyme: S-methyl-L-methionine:homocysteine S-methyltransferase [Arabidopsis thaliana], encoded by HMT2 (At3g63250)
   enzyme: homocysteine S-methyltransferase [Brassica oleracea], encoded by SMT (Q4VNK0), HMT1 (A4ZGQ8); inhibited by L-methionine
   enzyme: homocysteine S-methyltransferase [Escherichia coli], encoded by mmuM (b0261); located in cytosol
   enzyme: S-methylmethionine:homocysteine S-methyltransferase [Arabidopsis thaliana], encoded by HMT1 (At3g25900); inhibited by L-methionine
   enzyme: homocysteine S-methyltransferase [Arabidopsis thaliana], encoded by HMT3 (At3g22740)
   enzyme: S-methylmethionine homocysteine methyltransferase [Homo sapiens], encoded by BHMT2 (Q9H2M3)
   follows step 10, 11
14. L-homocysteine + a 5-methyltetrahydrofolate => L-methionine + a tetrahydrofolate (EC 2.1.1.13)
   enzyme: methionine synthase [Escherichia coli], encoded by metH (b4019); cofactors: methylcob(III)alamin, Zn2+; inhibited by L-methionine, 5,6,7,8-tetrahydrofolate; located in cytosol
   enzyme: methionine synthase [Methanothermobacter thermautotrophicus], encoded by metE (MTBMA_c11710); cofactors: a methylcobamide
   enzyme: methionine synthase [Homo sapiens], encoded by MTR (Q99707); cofactors: methylcob(III)alamin
   enzyme: cob(I)alamin-dependent methionine synthase [Corynebacterium glutamicum], encoded by metH (Q8NQD1)
   enzyme: methionine synthase, gene not recorded; cofactors: methylcob(III)alamin
   enzyme: cobalamin-dependent methionine synthase [Rattus norvegicus], encoded by Mtr
   enzyme: cobalamin-dependent methionine synthase [Phaeobacter inhibens], encoded by PGA1_c13350 (I7EYQ6), PGA1_c13370 (I7EW88), PGA1_c16040 (I7E0U3)
   follows step 10, 11
15. ATP + L-methionine + H2O => S-adenosyl-L-methionine + phosphate + diphosphate (EC 2.5.1.6)
   enzyme: methionine adenosyltransferase, gene not recorded; cofactors: Co2+, Mn2+, Mg2+; activated by ammonium, K+; inhibited by GTP, cycloleucine, diphosphate, phosphate, S-adenosyl-L-methionine, ADP, L-ethionine, CTP, triphosphate
   enzyme: methionine adenosyltransferase [Saccharomyces cerevisiae], encoded by sam2 (YDR502C)
   enzyme: methionine adenosyltransferase [Saccharomyces cerevisiae], encoded by sam1 (YLR180W); cofactors: Mg2+, K+; activated by S-adenosyl-L-methionine; inhibited by GTP (competitive), cycloleucine (competitive), diphosphate (competitive), triphosphate (competitive), S-adenosyl-L-methionine, (2S)-2-aminohex-4-ynoate (competitive), trifluoromethionine (competitive), (2S,4Z)-2-aminohex-4-enoate (competitive)
   enzyme: S-adenosylmethionine synthase [Homo sapiens], encoded by MAT2B (MSTP045) + MAT2A (P31153)
   enzyme: methionine adenosyltransferase [Helicobacter pylori], encoded by metK (HP_0197); cofactors: Mg2+
   enzyme: methionine adenosyltransferase [Rattus norvegicus], encoded by Mat1a (P13444); inhibited by diphosphate, S-adenosyl-L-methionine
   enzyme: S-adenosylmethionine synthetase [Homo sapiens], encoded by MAT1A (Q00266)
   enzyme: methionine adenosyltransferase [Arabidopsis thaliana], encoded by SAM1 (At1g02500)
   enzyme: methionine adenosyltransferase [Oryza sativa], encoded by SAMS2 (Os01g0323600)
   enzyme: methionine adenosyltransferase [Escherichia coli], encoded by metK (b2942); cofactors: K+, Mg2+; inhibited by diimidotriphosphate (competitive), adenylyl-imidodiphosphate (competitive), UO2+, phosphate (noncompetitive), diphosphate (noncompetitive), triphosphate (competitive), L-norleucine, S-adenosyl-L-methionine (competitive), 3-(sulfanylcarbamoyl)-L-alanine (competitive); located in cytosol
   enzyme: S-adenosylmethionine synthetase [Bacillus subtilis], encoded by metK (BSU30550); cofactors: Mg2+; activated by K+ (allosteric)
   enzyme: methionine adenosyltransferase [Catharanthus roseus], encoded by SAMS1; located in cytoplasm
   follows step 12, 13
16. S-adenosyl-L-methionine + a demethylated methyl donor => S-adenosyl-L-homocysteine + a methylated methyl donor + H+ (EC 2.1.1.-)
   no enzyme is linked to this step in the database

Genes (72): CYS3, Cth, CTH, BCKDHB, BCKDHA, DBT, DLD, Msed_1375, Msed_0148, Msed_0147, pccA, pccB, Caur_3435, Caur_2034, PCCA, Pcca, Pccb, accB, accC, PCCB, mcee, epi, MCEE, GI:18042134, Msed_0639, mutA, mutB, Caur_2509, Caur_2508, Msed_0638, Msed_2055, MUT, mcmA, scpA, Cdo1, CDO1, GOT1, Got1, SUOX, SOX, Ahcy, AHCY, cysK, CBS, CYS4, Cbs, Bhmt, BHMT, gbt, HMT2, SMT, mmuM, HMT1, HMT3, BHMT2, metH, metE, MTR, Mtr, PGA1_c13350, PGA1_c13370, PGA1_c16040, sam2, sam1, MAT2B, MAT2A, metK, Mat1a, MAT1A, SAM1, SAMS2, SAMS1

The pathway described above is: superpathway of L-methionine salvage and degradation

Identifier: PWY-5328
Pathway class: L-methionine Degradation
Sub-pathways: L-methionine salvage from L-homocysteine; L-cysteine degradation I; L-cysteine biosynthesis III (from L-homocysteine); L-methionine degradation I (to L-homocysteine); propanoyl CoA degradation I
Expected taxonomic range: Mammalia
